A lipid-related gene of Homo sapiens (LIPID MAPS Proteome Database).

Summary: This gene encodes a member of the guanine nucleotide-binding protein (G protein)-coupled receptor (GPCR) superfamily. The receptors are seven-pass transmembrane proteins that respond to extracellular cues and activate intracellular signal transduction pathways. This protein is reported to be a receptor for prostaglandin D2, which is a mediator of allergic inflammation and allergic airway inflammation in asthma. Alternative splicing results in multiple transcript variants. [provided by RefSeq, Jul 2013]
Disease: Asthma-related traits 1 (ASRT1) [MIM
Function: Receptor for prostaglandin D2 (PGD2). The activity of this receptor is mainly mediated by G(s) proteins that stimulate adenylate cyclase, resulting in an elevation of intracellular cAMP. A mobilization of calcium is also observed, but without formation of inositol 1,4,5-trisphosphate (By similarity).
Similarity: Belongs to the G-protein coupled receptor 1 family.
Subcellular Location: Cell membrane ; Multi-pass membrane protein .
Tissue Specificity: Expressed in retinal choroid, ciliary epithelium, longitudinal and circular ciliary muscles, iris, small intestine and platelet membranes. {ECO
Reactome pathways: G alpha (s) signalling events; Prostanoid ligand receptors
GO function: prostaglandin D receptor activity (NAS); prostaglandin J receptor activity (IEA)
GO process: adenosine metabolic process (IEA); cellular response to prostaglandin D stimulus (IEA); G-protein coupled receptor signaling pathway (NAS); inflammatory response (IEA); male sex determination (IEA); sleep (IEA)
GO component: integral component of membrane (NAS); plasma membrane (IDA)
Domains: G protein-coupled receptor, rhodopsin-like; GPCR, rhodopsin-like, 7TM; Prostaglandin D receptor; Prostanoid receptor

This is PTGDR, prostaglandin D2 receptor (DP) (Homo sapiens).